Complex: Oligopeptide ABC transporter complex
Organism: Escherichia coli K-12
Complex Portal accession: CPX-4344
Also called: OppABCDF complex; Oligopeptide permease complex
Assembly: Heteropentamer

High affinity transporter of oligopeptides that can accept peptides from 2 to 5 residues in length, with the highest affinity for tripeptides. Member of the ATP-binding cassette (ABC) transporter family, prokaryote-type (PK-type) subfamily.

Properties: ATP-binding cassette (ABC) transporters are integral membrane proteins that actively transport molecules across the lipid membrane against a concentration gradient, using the energy derived from the hydrolysis of ATP. ABC transporters are composed of two transmembrane domains (TMDs) which are the integral membrane proteins and two nucleotide binding domain (NBDs) proteins associated with the TMDs on one side of the membrane. The TMDs form the transport channel and consist of several membrane-spanning alpha-helices. The NBDs bind and hydrolyse ATP. ATP binding induces conformational changes in the NBDs, forcing them into closer contact and forming the characteristic nucleotide sandwich dimer. This then causes a conformational change in the TMDs which results in the opening of the transport channel. The PK-type ABC transporters are importers that require additional periplasmic binding proteins to recruit substrates from the extracellular space and deliver them to the core transporter. Typically each component in PK-type ABC transporters is a separate protein, arising from an individual gene in an operon coding for the complete transporter.

Gene Ontology: ATP-binding cassette (ABC) transporter complex, substrate-binding subunit-containing (GO:0055052); ATP binding (GO:0005524); oligopeptide import across plasma membrane (GO:0140205); high-affinity oligopeptide transmembrane transporter activity (GO:0015334); ATPase activity (GO:0016887); membrane (GO:0016020)

Components:
1. oppB (Oligopeptide transport system permease protein OppB, UniProt P0AFH2), 1 copy
2. oppC (Oligopeptide transport system permease protein OppC, UniProt P0AFH6), 1 copy
3. oppA (Periplasmic oligopeptide-binding protein OppA, UniProt P23843), 1 copy
4. oppD (Oligopeptide transport ATP-binding protein OppD, UniProt P76027), 1 copy
5. oppF (Oligopeptide transport ATP-binding protein OppF, UniProt P77737), 1 copy

Ligands: Oligopeptide (CHEBI:25676)
EC: 3.6.3
Evidence: biological system reconstruction evidence based on inference from background scientific knowledge used in manual assertion (ECO:0005547)
References: PMID 18634750, PMID 21705338